Heart development enabled by htr2b Drer
GO-CAM causal activity model. Organism: Danio rerio.

Activities:
1. activity of htr2b [PMID 35904815]
   is causally upstream of or within heart development [PMID 35904815]

Gene products: htr2b